FBN1
Organism: Homo sapiens
Protein name: Fibrillin-1

Receptors in cell-cell communication lists:
1. ITGB1 (Integrin beta-1): listed by CellTalkDB, Cellinker (via LIANA), ConnectomeDB2025, EMBRACE (via LIANA), LIANA consensus, LRdb, NicheNet v1, NicheNet v2, OmniPath ligrecextra, Ramilowski 2015, connectomeDB2020, iTALK; secreted ligand; literature supported; predicted; PMID 20686071, 18653538, 8617364
2. ITGB3 (Integrin beta-3): listed by CellTalkDB, Cellinker (via LIANA), ConnectomeDB2025, EMBRACE (via LIANA), LIANA consensus, LRdb, NicheNet v1, NicheNet v2, OmniPath ligrecextra, Ramilowski 2015, connectomeDB2020, iTALK; secreted ligand; literature supported; predicted; PMID 20686071, 12807887, 17158881, 8617364
3. ITGA5 (Integrin alpha-5): listed by CellTalkDB, Cellinker (via LIANA), ConnectomeDB2025, EMBRACE (via LIANA), LIANA consensus, LRdb, NicheNet v2, OmniPath ligrecextra, Ramilowski 2015, connectomeDB2020, iTALK; secreted ligand; literature supported; PMID 20686071, 12807887
4. ITGAV (Integrin alpha-V): listed by CellTalkDB, Cellinker (via LIANA), ConnectomeDB2025, EMBRACE (via LIANA), LRdb, NicheNet v1, NicheNet v2, OmniPath ligrecextra, Ramilowski 2015, connectomeDB2020, iTALK; secreted ligand; literature supported; predicted; PMID 20686071, 12807887, 17158881, 18653538, 8617364
5. ITGB6 (Integrin beta-6): listed by CellTalkDB, ConnectomeDB2025, LIANA consensus, LRdb, NicheNet v2, OmniPath ligrecextra, Ramilowski 2015, iTALK; putative; PMID 32196115, 17158881
6. ITGA5+ITGB1: listed by Baccin 2019 (via LIANA), CellPhoneDB (via LIANA), ICELLNET v2; Cell adhesion; PMID 20686071
7. ITGAV+ITGB3: listed by Baccin 2019 (via LIANA), ICELLNET v2; Cell adhesion; PMID 20686071
8. CLSTN1 (Calsyntenin-1): listed by NicheNet v1; predicted
9. EBP (3-beta-hydroxysteroid-Delta(8),Delta(7)-isomerase): listed by NicheNet v1; predicted
10. H3BM21: listed by OmniPath ligrecextra
11. ITGB1+ITGA5: listed by CellPhoneDB v5; ligand-receptor